Caption: GABA synthesis pathway. The red pathway indicates the GABA shunt; the blue pathway represents the polyamine degradation pathway; the red dashed arrow represents that the two can transform into each other under certain conditions. In the figure, Glu represents glutamic acid; Ala, alanine; Pyr, pyruvic acid; GAD, glutamate decarboxylase; GABA-Tp, pyruvate-dependent γ-aminobutyric acid transaminase; GABA-Tk, α-ketoglutarate-dependent γ-aminobutyric acid transaminase; SSA, succinic semialdehyde; SSADH, succinate semialdehyde dehydrogenase; SA, succinic acid; GDH, glutamate dehydrogenase; a-KG, a-ketoglutaric acid; Put, putrescine; DAO, diamine oxidase; ABAL, 4-aminobutyraldehyde; SPDS, spermidine synthase; Spd, spermidine; PAO, polyamine oxidase; AMADH, aminoaldehyde dehydrogenase
Paper: Comparative Evaluation of Germination Methods on the Nutritional and Sensory Profile of Coix. Qing Hu, et al. Foods. 2026 Jun;15(11). PMC13256356, F4
Pathway figure: GABA synthesis pathway
